Category: Receptor class 3
Organism: Homo sapiens
Source: UniProt family, subfamily

Members (4):
- PTPRB, PTPRH, PTPRJ, PTPRO